PdxQ regulon
Streptomyces griseus subsp. griseus NBRC 13350, RegPrecise 3

Biological process: Pyridoxine/pyridoxal homeostasis; Metabolite transport
Effector: Pyridoxal-5-phosphate
Regulator family: GntR/MocR
Regulator locus tag: SGR_5946
Regulog: PdxQ - Streptomycetaceae
Regulator type: Transcription factor
Size: 2 genes in 2 operons
Method: comparative genomics reconstruction; positions are relative to the first gene's start codon

Regulated operons:
Operon PF00892
  Site: GCTGCTACGCT-(15)-ACAATAGCGCT at -16 (score 8.1)
  PF00892 (SGR_5945): Permease of the drug/metabolite transporter (DMT) superfamily
Operon pdxQ
  Site: AGCGCTATTGT-(15)-AGCGTAGCAGC at -19 (score 8.1)
  pdxQ (SGR_5946): Transcriptional regulator, GntR/MocR family
